EC 3.2.1.190: dioscin glycosidase (3-O-beta-D-Glc-diosgenin-forming) (BRENDA)
Reaction: 3-O-[alpha-L-Rha-(1->4)-[alpha-L-Rha-(1->2)]-beta-D-Glc]diosgenin + 2 H2O = 2 L-rhamnopyranose + diosgenin 3-O-beta-D-glucopyranoside
Class: Hydrolases > Glycosylases > Glycosidases, i.e. enzymes that hydrolyse O- and S-glycosyl compounds
Synonyms: dioscin alpha-L-rhamnosidase

Protein:
- Sus scrofa [Qian 2005]

Natural substrates and products:
- 3-O-[alpha-L-Rha-(1->4)-[alpha-L-Rha-(1->2)]-beta-D-Glc]diosgenin + 2 H2O -> 2 L-rhamnopyranose + diosgenin 3-O-beta-D-glucopyranoside (the enzyme is involved in hydrolysis of the steroid saponin dioscin); Sus scrofa [Qian 2005]

Substrates and products:
- no hydrolysis of ginsenoside Re or rutin; Sus scrofa [Qian 2005]
- 3-O-[alpha-L-Rha-(1->4)-[alpha-L-Rha-(1->2)]-beta-D-Glc]diosgenin + 2 H2O -> 2 L-rhamnopyranose + diosgenin-3-O-beta-D-glucopyranoside; Sus scrofa [Qian 2005]

Metals and ions:
- Ca2+ (10-200 mM, 1.13-1.18fold activation); Sus scrofa [Qian 2005]
- Mg2+ (inhibits at 10-100 mM, slightly activates (109% of the control activity) at 200 mM); Sus scrofa [Qian 2005]
- Zn2+ (10-200 mM, 1.08-1.1fold activation); Sus scrofa [Qian 2005]

Inhibitors (-):
- Cu2+ (10 mM, 94% inhibition); Sus scrofa [Qian 2005]
- Fe3+ (10 mM, 88% inhibition); Sus scrofa [Qian 2005]
- Mg2+ (inhibits at 10-100 mM, slightly activates at 200 mM); Sus scrofa [Qian 2005]

Specific activity:
- 88 µmol/min/mg (pH 7.2, 37°C); Sus scrofa [Qian 2005]

Source tissue:
- liver; Sus scrofa [Qian 2005]

Subunits:
- x * 47000, SDS-PAGE; Sus scrofa [Qian 2005]

Molecular weight:
- 47000 Da (x * 47000, SDS-PAGE); Sus scrofa [Qian 2005]

pH optimum:
- 7; Sus scrofa [Qian 2005]

pH range:
- 4-9 (pH 4.0: about 50% of maximal activity, pH 9.0: about 60% of maximal activity); Sus scrofa [Qian 2005]

Temperature optimum:
- 42 °C; Sus scrofa [Qian 2005]

Temperature range:
- 32-57 °C (32°C: about 85% of maximal activity, 57°C: about 35% of maximal activity); Sus scrofa [Qian 2005]

Thermal stability:
- 32-52 °C (stable); Sus scrofa [Qian 2005]

Names used:
- dioscin alpha-L-rhamnosidase; Sus scrofa [Qian 2005]

References:
[Qian 2005] Qian, S.; Yu, H.; Zhang, C.; Lu, M.; Wang, H.; Jin, F. Purification and characterization of dioscin-alpha-L-rhamnosidase from pig liver (2005), Chem. Pharm. Bull., 53, 911-914.